Source: MetaCyc pathway diagram

Processes:
1. F6P <=> D-mannopyranose 6-phosphate
   catalysed by: ManA (needs or is activated by Zn2+) (inhibited by 5-phospho-D-arabinonohydroxamate); phosphomannose isomerase; PMI [cytoplasm] (inhibited by D-erythrose 4-phosphate [cytoplasm], D-mannonate 6-phosphate [cytoplasm], 2-deoxy-6-phospho-D-gluconate [cytoplasm], D-mannitol 1-phosphate [cytoplasm]); AlgA (needs or is activated by Mn2+, Co2+, Ni2+, Mg2+) (inhibited by L-dithiothreitol); GDP-D-mannose pyrophosphorylase / phosphomannose isomerase

This is the pathway D-mannose degradation I

Identifier: MANNCAT-PWY
